A compound

Properties:
- Formula: C27H35NO4
- Exact mass: 437.2566
- Mol weight: 437.57

Reactions:
- this compound + NADPH + H+ + Oxygen <=> Terpendole I + NADP+ + H2O (R10366, EC 1.14.13.-)
- Terpendole E + 4 NADPH + 4 Oxygen + 4 H+ <=> this compound + Formate + 4 NADP+ + 5 H2O (R10376, EC 1.14.13.-)
- Terpendole B <=> this compound (R10571)

Pathways:
- Indole diterpene alkaloid biosynthesis (map00403)
- Biosynthesis of secondary metabolites (map01110)

The compound described above: 13-Desoxyterpendole I
KEGG compound C20542

Cross-references:
- PubChem: 172232283
